Pathway figure: High concentration of extracellular ATP, characteristic of the microenvironment of CeCa, activates the P2X7 receptor, which triggers the increase of Ca2+ inflow
Paper: Purinergic signaling and tumor microenvironment in cervical Cancer. Marta Schmidt Pfaffenzeller, et al. Purinergic Signal. 2020 Mar;16(1):123-135. PMC7166227, Fig. 1

Caption: The high concentration of extracellular ATP, characteristic of the microenvironment of CeCa, activates the P2X7 receptor, which triggers the increase of Ca2+ inflow. Nonetheless, situations in which the extracellular ATP interacts with the P2X7 for long periods cause the appearance of non-selective and irreversible pores that allow up to 900-Da molecules to pass through. The opening of such pores would collaborate for intracellular ionic deregulation and, consequently, for the apoptotic process. The influx of Ca2+ in these conditions would induce the activation of the mitochondrial caspases pathway, whose function is to conduct the apoptotic process, and the GLUT1 upregulation, related to the increase in oxidative phosphorylation and the consequent production of EROS. The result of these factors is, therefore, the increased ATP production, decreased pH, and, finally, cell apoptosis tumoral cervicals through immunosuppression generated by extracellular ATP and its activation with P2RX7. Cancerous cells of the uterine cervix, on the other hand, express a P2X7j variant that affects the formation of non-selective pores, decreasing cell permeability and cellular death, which facilitates the widespread proliferation of cells
